Plekha1 (MGI:MGI:2442213)
GO-CAM causal activity model. Organism: Mus musculus.

Annotated activities:
- Plekha1 acts causally upstream of or within skeletal system morphogenesis [PMID 17143286]
- Plekha1 acts causally upstream of or within multicellular organism growth [PMID 17143286]
- Plekha1 acts causally upstream of or within platelet-derived growth factor receptor signaling pathway [PMID 17143286]
- Plekha1 acts causally upstream of or within Leydig cell differentiation [PMID 19056881]
- Plekha1 acts causally upstream of or within female gonad development [PMID 19056881]
- Plekha1 acts causally upstream of or within face morphogenesis [PMID 17143286]
- Plekha1 acts causally upstream of or within post-embryonic development [PMID 17143286]
- Plekha1 acts causally upstream of or within spermatogenesis [PMID 19056881]
- Plekha1 acts causally upstream of or within androgen metabolic process [PMID 19056881]
- Plekha1 acts causally upstream of or within luteinization [PMID 19056881]
- Plekha1 acts causally upstream of or within estrogen metabolic process [PMID 19056881]
- Plekha1 acts causally upstream of or within roof of mouth development (results in development of secondary palate) [PMID 17143286]